Organism: Homo sapiens

Steps, following the curated links (steps without a link are placed after those that make their inputs), forming a cycle whose starting point here is arbitrary:

1. TFRC dimer binds 2xholoTF
Transferrin receptor 1 (TFRC) molecules can be found on the outside of any cell. Transferrin (TF), loaded with iron (holoTF), transports two ferric iron ions through the blood and two holoTFs bind to a TFRC dimer, which mediates cellular uptake of holoTF in a non-iron dependent manner (West et al. 2001).
Inputs: TFRC dimer [plasma membrane] + 2 holoTF [extracellular region]
Outputs: holoTF:TFRC dimer [plasma membrane]
Where:
  TFRC dimer = complex of 2 TFRC(1-760)
  holoTF = complex of apoTF, 2 Fe3+
  holoTF:TFRC dimer = complex of TFRC dimer, 2 holoTF
Evidence (PubMed): 11800564
Follows, from another pathway: apoTF binds 2Fe3+ to form holoTF
Next: step 2

2. Separation of endosome from the plasma membrane
The transferrin/receptor complex is internalized as a clathrin-coated vesicle (Willingham et al, 1984; Harding et al, 1983).
Inputs: holoTF:TFRC dimer [plasma membrane]
Outputs: holoTF:TFRC dimer [endosome membrane]
Evidence (PubMed): 6141558, 6309857
Next: step 3

3. Acidification of Tf:TfR1 containing endosome
The function of V-type proton pumping ATPases is basically the same as that of F-type ATPases, except that V-ATPases cannot synthesize ATP from the proton motive force, the reverse reaction of pumping. When pumping, ATP hydrolysis drives a 120 degree rotation of the rotor which leads to movement of three protons into the phagosome (Adachi et al. 2007).
Inputs: H2O [cytosol] + ATP [cytosol] + 3 H+ [cytosol]
Outputs: ADP [cytosol] + 3 H+ [endosome lumen] + Pi [cytosol]
Catalysed by: V-ATPase:ATP6AP1 [endosome membrane], proton transmembrane transporter activity
Where:
  V-ATPase:ATP6AP1 = complex of ATP6AP1, V-ATPase
  V-ATPase = complex of ATP6V0, ATP6V1
  ATP6V0 = complex of ATP6V0A, ATP6V0E, ATP6V0D, ATP6V0C hexamer, ATP6V0B
  ATP6V0A = any of ATP6V0A1, ATP6V0A2, ATP6V0A4, TCIRG1
  ATP6V0E = any of ATP6V0E1(2-81), ATP6V0E2
  ATP6V0D = any of ATP6V0D1, ATP6V0D2
  ATP6V0C hexamer = complex of 6 ATP6V0C
  ATP6V1 = complex of ATP6V1B trimer, ATP6V1H, ATP6V1C, ATP6V1E, ATP6V1F, ATP6V1D, ATP6V1A trimer, ATP6V1G dimer
  ATP6V1B trimer = complex of 3 ATP6V1B
  ATP6V1B = any of ATP6V1B1, ATP6V1B2
  ATP6V1C = any of ATP6V1C1, ATP6V1C2
  ATP6V1E = any of ATP6V1E1, ATP6V1E2
  ATP6V1A trimer = complex of 3 ATP6V1A
  ATP6V1G dimer = complex of 2 ATP6V1G
  ATP6V1G = any of ATP6V1G1, ATP6V1G2, ATP6V1G3
Evidence (PubMed): 17662945
Next: step 4

4. Fe3+ dissociates from holoTF:TFRC dimer
When endosomal pH reaches 6,0, protons replace the iron ions in the transferrin/receptor complex (Hemadi et al, 2006).
Inputs: holoTF:TFRC dimer [endosome membrane]
Outputs: apoTF:TFRC dimer [endosome membrane] + 4 Fe3+ [endosome lumen]
Where:
  apoTF:TFRC dimer = complex of TFRC dimer, 2 apoTF
Evidence (PubMed): 16564538
Next: step 5, step 7

5. apoTF:TFRC dimer translocates from endosome membrane to plasma membrane
Acidification of the endosome does not continue further, and the endosome fuses again with the plasma membrane (Willingham et al, 1984; Harding et al, 1983).
Inputs: apoTF:TFRC dimer [endosome membrane]
Outputs: apoTF:TFRC dimer [plasma membrane]
Evidence (PubMed): 6141558, 6309857
Next: step 6

6. apo-Transferrin dissociates from the receptor complex
After about 15 minutes on the cell surface, the equilibrium favors dissociation of transferrin, and the transferrin receptor 1 dimer is available again for binding (Hemadi et al., 2006).
Inputs: apoTF:TFRC dimer [plasma membrane]
Outputs: TFRC dimer [plasma membrane] + 2 apoTF [extracellular region]
Evidence (PubMed): 16564538
Next: step 1

7. STEAP3,STEAP4 reduce Fe3+ to Fe2+
The iron ions that are no longer bound to transferrin are reduced by the metalloreductases STEAP3 and STEAP4, two endosomal membrane proteins, while they are transported through the membrane. The electron donor partner of the enzyme is NADPH (Ohgami et al., 2005; Ohgami et al., 2006; Kleven et al., 2015; Oosterheert et al., 2018).
Inputs: NADPH [cytosol] + Fe3+ [cytosol]
Outputs: Fe2+ [endosome lumen] + H+ [endosome lumen] + NADP+ [endosome lumen]
Catalysed by: STEAP3,STEAP4 [endosome membrane], ferric-chelate reductase (NADPH) activity (EC 1.16.1.9)
Where:
  STEAP3,STEAP4 = any of STEAP3 dimer, STEAP4 trimer
  STEAP3 dimer = complex of 2 STEAP3:FAD:Heme b
  STEAP3:FAD:Heme b = complex of STEAP3, heme b, FAD
  STEAP4 trimer = complex of 3 STEAP4:FAD:Heme b
  STEAP4:FAD:Heme b = complex of STEAP4, heme b, FAD
Evidence (PubMed): 16609065, 16227996, 30337524, 26205815
Next: step 8

8. Iron diffuses out of the endosome
Mucolipin-1 is an iron ion channel specifically expressed in endosome and lysosome membranes. It catalyzes the diffusion of Fe2+ ions into the cytosol (Dong et al, 2008).
Inputs: Fe2+ [endosome lumen]
Outputs: Fe2+ [cytosol]
Catalysed by: MCOLN1 [endosome membrane], iron ion transmembrane transporter activity
Evidence (PubMed): 18794901

9. HFE binds TFRC dimer
Transferrin, in dimeric form (TFRC dimer), mediates cellular uptake of transferrin-bound iron in a non-iron dependent manner. Hereditary hemochromatosis protein (HFE) binds to TFRC dimer and reduces its affinity for iron-loaded transferrin (Feder et al. 1998).
Inputs: TFRC dimer + HFE
Outputs: HFE:TFRC dimer
Location: plasma membrane
Where:
  HFE:TFRC dimer = complex of TFRC dimer, HFE
Evidence (PubMed): 9465039

10. TFR2 dimer binds 2xholoTF
Transferrin receptor 2 (TFR2) is highly expressed in liver and erythroid precursor cells and is a close homologue of human transferrin receptor 1 (TFRC). Transferrin (TF), loaded with iron (holoTF), transports two ferric iron ions through the blood. Two holoTFs bind to a TFR2 dimer (with lower affinity than to TFRC) and mediates cellular uptake of holoTF in a non-iron dependent manner (Kawabata et al. 1999, Trinder & Baker 2003). Defects in TFR2 can cause hemochromatosis 3 (HFE3; MIM:604250), an iron metabolism disorder characterised by iron overload. Excess iron is deposited over decades in a variety of organs leading to their failure, resulting in serious illnesses including cirrhosis, hepatomas, diabetes, cardiomyopathy, arthritis and hypogonadotropic hypogonadism (Camaschella et al. 2000, Wallace & Subramaniam 2007).
Inputs: TFR2 [plasma membrane] + 2 holoTF [extracellular region]
Outputs: TFR2 dimer:2xholoTF [plasma membrane]
Where:
  TFR2 dimer:2xholoTF = complex of 2 holoTF, TFR2
Evidence (PubMed): 17729390, 12531241, 10409623, 10802645

11. ATP6AP1 binds V-ATPase
Vacuolar-type H+-ATPases (V-ATPases) are proton pumps that acidify intracellular cargos and deliver protons across the plasma membrane of many specialised cells. V-type proton ATPase subunit S1 (ATP6AP1) is thought to function as an accessory subunit of the V0 subcomplex of V-ATPase, facilitating acidification (Supek et al. 1994). Experiments with the mouse orthologue reveals a role for Atp6ap1 in osteoclast formation and function (Qin et al. 2011).
Inputs: ATP6AP1 + V-ATPase
Outputs: V-ATPase:ATP6AP1
Location: endosome membrane
Evidence (PubMed): 7929063, 22087256
Leads on, in another pathway, to: Endosome acidification

Members (31): ATP6AP1, ATP6V0A1, ATP6V0A2, ATP6V0A4, ATP6V0B, ATP6V0C, ATP6V0D1, ATP6V0D2, ATP6V0E1, ATP6V0E2, ATP6V1A, ATP6V1B1, ATP6V1B2, ATP6V1C1, ATP6V1C2, ATP6V1D, ATP6V1E1, ATP6V1E2, ATP6V1F, ATP6V1G1, ATP6V1G2, ATP6V1G3, ATP6V1H, HFE, MCOLN1, STEAP3, STEAP4, TCIRG1, TF, TFR2, TFRC

Pathway: Transferrin endocytosis and recycling
Reactome R-HSA-917977; GO: transferrin transport (GO:0033572)

Part of: Iron uptake and transport

Endocytosis of iron loaded transferrin/receptor complex leads, after acidification of the endosome, to the separation of iron and its diffusion out of the vesicle. The endosome is not fused with a lysosome but recycles its content back to the cell surface where soon transferrin dissociates from its receptor (Dautry-Varsat, 1986).
Evidence (PubMed): 2874839